Regulon: PdxR3 regulon
Species: Nocardia farcinica IFM 10152
Database: RegPrecise 3
Biological process: Pyridoxine/pyridoxal homeostasis
Regulator family: GntR/MocR
Regulator locus tag: nfa53660
Regulog: PdxR3 - Nocardiaceae
Regulator type: Transcription factor
Size: 2 genes in 2 operons
Method: comparative genomics reconstruction; positions are relative to the first gene's start codon

Regulated operons:
Operon COG0350
  Site: AGTCCAGTTTCGAAAAACTGGACT at -67 (score 5.7)
  COG0350 (nfa53680): Methylated DNA-protein cysteine methyltransferase
Operon pdxR3
  Site: TAGCCAATCCGCGAATACTGGACT at -26 (score 4.9)
  pdxR3 (nfa53660): Transcriptional regulator, GntR/MocR family
